Pathway figure: DNA damage response signaling pathways
Paper: Targeting DNA Damage Response-Mediated Resistance in Non-Small Cell Lung Cancer: From Mechanistic Insights to Drug Development. Xue Gong, et al. Curr Oncol. 2025 Jul;32(7). PMC12293334, F1
Candidate Homo sapiens genes, from OCR of the figure and alias matching: ATM, MRE11, SSB, BRCA1, BRCA2, RAD51

Caption: DNA damage response signaling pathways. The figure depicts the three DNA repair mechanisms: NHEJ, HR, and NER. NHEJ, active in G1, is initiated by Ku70/Ku80 binding, followed by DNA-PKcs recruitment, ATM activation, and DNA end processing by Artemis and DNA polymerases. Ligation is mediated by the XRCC4-XLF complex and DNA ligase IV. HR, predominant in S/G2, involves end resection by the MRN complex and CtIP, ssDNA stabilization by RPA, and Rad51-mediated strand invasion facilitated by BRCA1/BRCA2. DNA ligase I completes repair, ensuring genomic integrity. NER includes global genomic NER (XPC-RAD23B) and transcription-coupled NER (CSA-CSB). TFIIH unwinds DNA, XPG and ERCC1-XPF excise the lesion, and the gap is filled by DNA polymerases and sealed by DNA ligase I. ATM, Ataxia–Telangiectasia Mutated; BRCA, Breast Cancer; CtIP, C-terminal Binding Protein-Interacting Protein; DDR, DNA Damage Response; DNA-PKcs, DNA-Dependent Protein Kinase Catalytic Subunit; DSB, Double-Strand Break; HR, Homologous Recombination; Ku70/Ku80, Ku Autoantigen 70/80 kDa; MRN, Mre11-Rad50-Nbs1 Complex; NHEJ, Non-Homologous End Joining; Pol, DNA Polymerase; RPA, Replication Protein A; ssDNA, Single-Stranded DNA; XLF, XRCC4-Like Factor; NER, Nucleotide Excision Repair; TFIIH, Transcription Factor IIH; ERCC1, Excision Repair Cross-Complementation Group 1
